Understanding the Role of SARS-CoV-2 ORF3a in Viral Pathogenesis and COVID-19
Understanding the Role of SARS-CoV-2 ORF3a in Viral Pathogenesis and COVID-19. Jiantao Zhang, et al. Front Microbiol. 2022;13:854567. PMC8959714, F2

Possible involvement of SARS-CoV-2 ORF3a during viral life cycle. SARS-CoV-2 viral life cycle starts with the attachment of a virion to a host cell surface receptor ACE2 via S protein (A). A conformational change in S induces virus membrane fusion with either the host plasma membrane or the endosome membrane, leading to the release of viral RNA into the cytoplasm (B). ORF3a localizes on plasma membrane where it forms Ca2+ ion channel or it may interact with S protein to promote virus uptake. It also associates with early, late endosomes and lysosomes to facilitate endocytosis (C). Upon viral entry, genomic +ssRNA is uncoated to allow direct translation of polyproteins, transcription of sgRNAs, and replication of the viral genome through RTC on DMVs, where ORF3a may exert its effect (C). Newly produced envelope proteins are inserted into the rough ER membranes. Nucleocapsid proteins bind to genomic +ssRNA to form nucleocapsids. After budding into the ER–Golgi intermediate compartment (ERGIC), the virions are matured in smooth-walled vesicles and subsequently released from infected cell via exocytosis (D). ORF3a promotes viral release through lysosomal exocytosis pathway. This figure is generated using Adobe Illustrator 2020.

Automatic matches of the figure's words to Homo sapiens gene names (unchecked): ACE2, FURIN, TMPRSS2
Automatic matches of the figure's words to Mus musculus gene names (unchecked): Ace2, te, Furin, Tmprss2
